Organism: Escherichia coli K-12 MG1655
General function: SOS response
Specific function: Plays an important role in DNA replication, recombination and repair. Binds to ssDNA and to an array of partner proteins to recruit them to their sites of action during DNA metabolism. Acts as a sliding platform that migrates on DNA via reptation.

## Gene Ontology
Function: DNA replication; mismatch repair; recombinational repair; single-stranded DNA binding; SOS response

Protein: Single-stranded DNA-binding protein (ssb, b4059, UniProt P0AGE0)